Malonyl-CoA biosynthesis in Brucella suis (strain ATCC 23445 / NCTC 10510)

Class: Lipid metabolism

Sub-pathway: malonyl-CoA from acetyl-CoA
Step 1 of 1: Acetyl-coenzyme A carboxylase carboxyl transferase subunit alpha, gene accA (BSUIS_A1873), UniProt B0CJD4, EC 2.1.3.15
  N(6)-carboxybiotinyl-L-lysyl-[protein] + acetyl-CoA = N(6)-biotinyl-L-lysyl-[protein] + malonyl-CoA [RHEA:54728]
  Location: Cytoplasm
  Function: Component of the acetyl coenzyme A carboxylase (ACC) complex. First, biotin carboxylase catalyzes the carboxylation of biotin on its carrier protein (BCCP) and then the CO(2) group is transferred by the carboxyltransferase to acetyl-CoA to form malonyl-CoA.
  Evidence for the pathway: by sequence model
Step 1 of 1: Acetyl-coenzyme A carboxylase carboxyl transferase subunit beta, gene accD (BSUIS_A1947), UniProt B0CJK5, EC 2.1.3.15
  N(6)-carboxybiotinyl-L-lysyl-[protein] + acetyl-CoA = N(6)-biotinyl-L-lysyl-[protein] + malonyl-CoA [RHEA:54728]
  Location: Cytoplasm
  Evidence for the pathway: by sequence model
